Curated chemical-gene interactions, Comparative Toxicogenomics Database
Organism: Homo sapiens

Interactions in context:
- [CYP1A1 protein co-treated with GSTP1 protein co-treated with Glutathione] results in increased abundance of the compound (PMID 24246759)
- [CYP1A2 protein co-treated with GSTP1 protein co-treated with Glutathione] results in increased abundance of the compound (PMID 24246759)
- [CYP1B1 protein co-treated with GSTP1 protein co-treated with Glutathione] results in increased abundance of the compound (PMID 24246759)
- [CYP2A6 protein co-treated with GSTP1 protein co-treated with Glutathione] results in increased abundance of the compound (PMID 24246759)
- [CYP2B6 protein co-treated with GSTP1 protein co-treated with Glutathione] results in increased abundance of the compound (PMID 24246759)
- [CYP2C18 protein co-treated with GSTP1 protein co-treated with Glutathione] results in increased abundance of the compound (PMID 24246759)
- [CYP2C19 protein co-treated with GSTP1 protein co-treated with Glutathione] results in increased abundance of the compound (PMID 24246759)
- [CYP2C8 protein co-treated with GSTP1 protein co-treated with Glutathione] results in increased abundance of the compound (PMID 24246759)
- [CYP2C9 protein co-treated with GSTP1 protein co-treated with Glutathione] results in increased abundance of the compound (PMID 24246759)
- [CYP2D6 protein co-treated with GSTP1 protein co-treated with Glutathione] results in increased abundance of the compound (PMID 24246759)
- [CYP2E1 protein co-treated with GSTP1 protein co-treated with Glutathione] results in increased abundance of the compound (PMID 24246759)
- [CYP2J2 protein co-treated with GSTP1 protein co-treated with Glutathione] results in increased abundance of the compound (PMID 24246759)
- [CYP3A4 protein co-treated with GSTP1 protein co-treated with Glutathione] results in increased abundance of the compound (PMID 24246759)
- Ketoconazole inhibits the reaction [[CYP3A4 protein co-treated with GSTP1 protein co-treated with Glutathione] results in increased abundance of the compound] (PMID 24246759)
- [CYP3A5 protein co-treated with GSTP1 protein co-treated with Glutathione] results in increased abundance of the compound (PMID 24246759)

Compound: 2'-(glutathion-S-yl)-deschlorodiclofenac (MeSH C586542)
